Gluconeogenesis in Cereibacter sphaeroides (strain ATCC 17025 / ATH 2.4.3) (Rhodobacter sphaeroides)

Class: Carbohydrate biosynthesis

Member: Phosphoenolpyruvate carboxykinase (ATP), gene pckA (Rsph17025_2566), UniProt A4WVP0, EC 4.1.1.49
  oxaloacetate + ATP = phosphoenolpyruvate + ADP + CO2 [RHEA:18617]
  Cofactors: Mn(2+)
  Location: Cytoplasm
  Function: Involved in the gluconeogenesis. Catalyzes the conversion of oxaloacetate (OAA) to phosphoenolpyruvate (PEP) through direct phosphoryl transfer between the nucleoside triphosphate and OAA.
  Evidence for the pathway: by sequence model
Member: Glucose-6-phosphate isomerase, gene pgi (Rsph17025_1776), UniProt A4WTF5, EC 5.3.1.9
  alpha-D-glucose 6-phosphate = beta-D-fructose 6-phosphate [RHEA:11816]
  Location: Cytoplasm
  Evidence for the pathway: by sequence model
